Pathway figure: Enrichment of gene expression changes (p < 0.05) shared by the TCF4 small interfering RNA (siRNA)#1 and TCF4 siRNA#2 conditions in the “cell cycle” KEGG pathway (p = 0.006, Bonferroni-corrected)
Paper: Knockdown of the schizophrenia susceptibility gene TCF4 alters gene expression and proliferation of progenitor cells from the developing human neocortex. Matthew J. Hill, et al. J Psychiatry Neurosci. 2017 May;42(3):181-188. PMC5403663, Fig. 2
Automatic matches of the figure's words to Homo sapiens gene names (unchecked): SMC3, RAD21, SMAD4, MDM2, BUB3, CDC20, BUB1, PCNA, CDK2, CDK7, SKP2, CCL4, DBF4

Caption: Enrichment of gene expression changes (p < 0.05) shared by the TCF4 small interfering RNA (siRNA)#1 and TCF4 siRNA#2 conditions in the “cell cycle” KEGG pathway (p = 0.006, Bonferroni-corrected). Genes exhibiting altered expression in association with both TCF4 siRNA conditions are indicated in pink. Image generated through the DAVID Bioinformatics Resource 6.7.
